MNXR181428: alcohol dehydrogenase [NAD(P)+]

Reaction: NADH + docosanal + H(+) = docosan-1-ol + NAD(+)
Mass and charge balanced.
Compounds:
- NADH (MNXM10; chebi:57945), C21H27N7O14P2, charge -2, SMILES NC(=O)C1=CN([C@@H]2O[C@H](COP(=O)([O-])OP(=O)([O-])OC[C@H]3O[C@@H](N4C=NC5=C4N=CN=C5N)[C@H](O)[C@@H]3O)[C@@H](O)[C@H]2O)C=CC1
- docosanal (MNXM17381; metacycM:CPD-7879), C22H44O, charge 0, SMILES CCCCCCCCCCCCCCCCCCCCCC=O
- H(+) (MNXM1; mnx:PROTON), H, charge 1, SMILES [H+]
- docosan-1-ol (MNXM1370069; chebi:31000), C22H46O, charge 0, SMILES CCCCCCCCCCCCCCCCCCCCCCO
- NAD(+) (MNXM8; chebi:57540), C21H26N7O14P2, charge -1, SMILES NC(=O)C1=CC=C[N+]([C@@H]2O[C@H](COP(=O)([O-])OP(=O)([O-])OC[C@H]3O[C@@H](N4C=NC5=C4N=CN=C5N)[C@H](O)[C@@H]3O)[C@@H](O)[C@H]2O)=C1
EC numbers: 1.1.1.71 (alcohol dehydrogenase [NAD(P)(+)])

The same reaction in each source database:
- ModelSEED rxn36097 (alcohol dehydrogenase [NAD(P)+]; ALCOHOL-DEHYDROGENASE-NADP+-RXN.c.metaexp.CPD-7845_CPD-7879_NAD_NADH; alcohol dehydrogenase [NAD(P)]; alcohol:NAD(P)+ oxidoreductase; aldehyde reductase (NADPH/NADH); retinal reductase): NAD + 1-docosanol = NADH + H+ + docosanal
